Text mining of the figure suggests these Homo sapiens genes: S100B, HMGB1, NFAT5, TNF, JUN, ETS1
Text mining of the figure suggests these Mus musculus genes: S100b, Hmgb1, Nfat5, Tnf, Jun, Ets1

Caption: The advanced glycation end-product (AGE)—AGE receptor (RAGE) pathway can be activated by the binding of damage-associated molecular pattern molecules (DAMPs) like S100B (S100 calcium-binding protein B) and HMGB1 (high mobility group box 1 protein) from dying cells, or AGEs, derived from oxidized proteins, lipids, and nucleic acids. RAGE can signal through the MAPK (Mitogen-activated protein kinase) signaling transduction proteins like Raf (MAPK kinase kinase), MEK1 (MAPK kinase), ERK1/2 (Extracellular Signal-Regulated Kinase), leading to the phosphorylation and nuclear translocation of key transcription factors like Ets1, Jun and NFAT5 (Nuclear factor of activated T-cells 5).
Paper: Pro-inflammatory AGE-RAGE signaling is activated during arousal from hibernation in ground squirrel adipose. Samantha M. Logan, et al. PeerJ. 2018;6:e4911. PMC5991297, F1
Pathway figure: AGE-RAGE signaling can activate ERK1/2 signaling
